EC 1.3.7.14: 3,8-divinyl chlorophyllide a reductase (BRENDA)
Reaction: bacteriochlorophyllide g + 2 oxidized ferredoxin [iron-sulfur] cluster + ADP + phosphate = 3,8-divinyl chlorophyllide a + 2 reduced ferredoxin [iron-sulfur] cluster + ATP + H2O + 2 H+
Class: Oxidoreductases > Acting on the CH-CH group of donors > With an iron-sulfur protein as acceptor
Synonyms: BchX, BchY, BchZ, chlorophyllide a oxidoreductase, COR
MetaCyc pathways: bacteriochlorophyll b biosynthesis

Protein in Blastochloris viridis: studied in [Tsukatani 2013]
Natural substrates and products in Blastochloris viridis: 3,8-divinyl chlorophyllide a + reduced ferredoxin [iron-sulfur] cluster + ATP + H2O + H+ -> bacteriochlorophyllide g + oxidized ferredoxin [iron-sulfur] cluster + ADP + phosphate [Tsukatani 2013]
Cloning in Blastochloris viridis: expressed in Escherichia coli Rosetta-2 cells [Tsukatani 2013]
Names used in Blastochloris viridis: BchX (subunit) [Tsukatani 2013]; BchY (subunit) [Tsukatani 2013]; BchZ (subunit) [Tsukatani 2013]; chlorophyllide a oxidoreductase [Tsukatani 2013]; COR [Tsukatani 2013]

Protein in Blastochloris viridis DSM 133: studied in [Tsukatani 2013]
Natural substrates and products in Blastochloris viridis DSM 133: 3,8-divinyl chlorophyllide a + reduced ferredoxin [iron-sulfur] cluster + ATP + H2O + H+ -> bacteriochlorophyllide g + oxidized ferredoxin [iron-sulfur] cluster + ADP + phosphate [Tsukatani 2013]

References:
[Tsukatani 2013] Tsukatani, Y.; Yamamoto, H.; Harada, J.; Yoshitomi, T.; Nomata, J.; Kasahara, M.; Mizoguchi, T.; Fujita, Y.; Tamiaki, H.; Sci. Rep. 3, 1217 (2013) An unexpectedly branched biosynthetic pathway for bacteriochlorophyll b capable of absorbing near-infrared light